Folate biosynthesis in Clostridioides difficile 630
Subsystem of Larocque2014 - Clostridium metabolic network reconstruction (BioModels MODEL1407050000), a genome-scale metabolic model of Clostridioides difficile 630. It holds 11 reactions.

1. GTP 7,8-8,9-dihydrolase (ID_525), EC 3.5.4.16
   H2O + GTP -> formate + 7,8-dihydroneopterin triphosphate  (cytosol)

2. dihydroneopterin triphosphate pyrophosphohydrolase (ID_458), EC 3.6.1.-
   H2O + 7,8-dihydroneopterin triphosphate -> diphosphate + 7,8-dihydroneopterin 3'-phosphate  (cytosol)

3. dihydroneopterin monophosphate dephosphorylase (ID_341), EC 3.6.1.-
   H2O + 7,8-dihydroneopterin 3'-phosphate -> phosphate + 7,8-dihydro-D-neopterin  (cytosol)

4. dihydroneopterin aldolase (ID_172), EC 4.1.2.25
   7,8-dihydro-D-neopterin -> 6-hydroxymethyl-7,8-dihydropterin + glycolaldehyde  (cytosol)

5. 6-hydroxymethyl-7,8-dihydropteridine:4-aminobenzoate 2-amino-4-hydroxydihydropteridine-6-methenyltransferase (ID_149), EC 2.5.1.15
   4-aminobenzoate + 6-hydroxymethyl-7,8-dihydropterin <-> H2O + 7,8-dihydropteroate  (cytosol)

6. dihydrofolate synthase (ID_75), EC 6.3.2.17
   L-glutamate + ATP + 7,8-dihydropteroate -> phosphate + ADP + 7,8-dihydrofolate monoglutamate  (cytosol)

7. 2-amino-4-hydroxy-6-hydroxymethyldihydropteridine diphosphokinase (ID_180), EC 2.7.6.3
   ATP + 6-hydroxymethyl-7,8-dihydropterin -> AMP + 6-hydroxymethyl-dihydropterin diphosphate  (cytosol)

8. dihydropteroate synthase (ID_344), EC 2.5.1.15
   4-aminobenzoate + 6-hydroxymethyl-dihydropterin diphosphate -> diphosphate + 7,8-dihydropteroate  (cytosol)

9. D-aminocylase (ID_104), EC 3.5.1.81
   H2O + 2 H+ + 4-aminobenzoate-glutamate <-> D-glutamate + 4-aminobenzoate  (cytosol)

10. 4-amino-4-deoxychorismate synthase (ID_496), EC 2.6.1.85
   L-glutamine + chorismate -> L-glutamate + 4-amino-4-deoxychorismate  (cytosol)

11. 4-amino-4-deoxychorismate pyruvate-lyase (ID_438), EC 4.1.3.38
   4-amino-4-deoxychorismate -> pyruvate + 4-aminobenzoate  (cytosol)